Zika virus infection differentially affects genome-wide transcription in neuronal cells and myeloid dendritic cells
Zika virus infection differentially affects genome-wide transcription in neuronal cells and myeloid dendritic cells. Tamina Park, et al. PLoS One. 2020;15(4):e0231049. PMC7156053, F4

(A) The 107 protein interactions of 44 DEGs in cytokine-mediated signaling pathway. (B) The 111 protein interactions of 25 DEGs in DNA repair system. The bar charts in node show the fold-changes in hPNs (left bar), hNCCs (middle bar), and mDCs (right bar) infected with ZIKV. Fold-changes were calculated using log2 (fold-change). Red circle: genes that are upregulated in mDCs as opposed to hPNs and hNCCs; blue circle: genes that are downregulated in mDCs as opposed to hPNs and hNCCs.
